Reaction: taxifolin,[reduced NADPH---hemoprotein reductase]:oxygen oxidoreductase
KEGG reaction R03639

## Equation
Taxifolin + [Reduced NADPH---hemoprotein reductase] + Oxygen <=> Dihydromyricetin + [Oxidized NADPH---hemoprotein reductase] + H2O

## Compounds
- H2O (C00001, H2O)
- Oxygen (C00007, O2)
- Taxifolin (C01617, C15H12O7)
- Dihydromyricetin (C02906, C15H12O8)
- [Reduced NADPH---hemoprotein reductase] (C03024)
- [Oxidized NADPH---hemoprotein reductase] (C03161)

## Substrate-product pairs
- Taxifolin / Dihydromyricetin (RC00046)

## Pathways
- Flavonoid biosynthesis (map00941)
- Biosynthesis of secondary metabolites (map01110)

## Enzymes
- flavanoid 3',5'-hydroxylase (EC 1.14.14.81)

## Orthologs
- flavonoid 3',5'-hydroxylase (CYP75A, K13083)

## Comment
- flavonoid 3',5'-hydroxylase
- flavonoid 3',5'-monooxygenase
- second step of two-step reaction (see R03125, R03124+R03639)

## Cross-references
- RHEA: 61119
